MNXR193540: reaction in the MetaNetX namespace

Reaction: GDP + beta-D-Man-(1->4)-alpha-D-Man-(1->3)-beta-D-GlcNAc-(1->4)-alpha-D-GlcNAc-PP-Und + H(+) = GDP-alpha-D-mannose + alpha-D-Man-(1->3)-beta-D-GlcNAc-(1->4)-alpha-D-GlcNAc-PP-undecaprenol
Mass and charge balanced.
Compounds:
- GDP (MNXM1103285; chebi:58189), C10H12N5O11P2, charge -3, SMILES NC1=NC2=C(N=CN2[C@@H]2O[C@H](COP(=O)([O-])OP(=O)([O-])[O-])[C@@H](O)[C@H]2O)C(=O)N1
- beta-D-Man-(1->4)-alpha-D-Man-(1->3)-beta-D-GlcNAc-(1->4)-alpha-D-GlcNAc-PP-Und (MNXM1132605; metacycM:CPD-23874), C83H136N2O27P2, charge -2, SMILES CC(=O)N[C@H]1[C@@H](OP(=O)([O-])OP(=O)([O-])OC/C=C(/C)CC/C=C(/C)CC/C=C(/C)CC/C=C(/C)CC/C=C(/C)CC/C=C(/C)CC/C=C(/C)CC/C=C(/C)CC/C=C(/C)CC/C=C(/C)CCC=C(C)C)O[C@H](CO)[C@@H](O[C@@H]2O[C@H](CO)[C@@H](O)[C@H](O[C@H]3O[C@H](CO)[C@@H](O[C@@H]4O[C@H](CO)[C@@H](O)[C@H](O)[C@@H]4O)[C@H](O)[C@@H]3O)[C@H]2NC(C)=O)[C@@H]1O
- H(+) (MNXM1; mnx:PROTON), H, charge 1, SMILES [H+]
- GDP-alpha-D-mannose (MNXM1104188; chebi:57527), C16H23N5O16P2, charge -2, SMILES NC1=NC2=C(N=CN2[C@@H]2O[C@H](COP(=O)([O-])OP(=O)([O-])O[C@H]3O[C@H](CO)[C@@H](O)[C@H](O)[C@@H]3O)[C@@H](O)[C@H]2O)C(=O)N1
- alpha-D-Man-(1->3)-beta-D-GlcNAc-(1->4)-alpha-D-GlcNAc-PP-undecaprenol (MNXM1132604; metacycM:CPD-23873), C77H126N2O22P2, charge -2, SMILES CC(=O)N[C@H]1[C@@H](OP(=O)([O-])OP(=O)([O-])OC/C=C(/C)CC/C=C(/C)CC/C=C(/C)CC/C=C(/C)CC/C=C(/C)CC/C=C(/C)CC/C=C(/C)CC/C=C(/C)CC/C=C(/C)CC/C=C(/C)CCC=C(C)C)O[C@H](CO)[C@@H](O[C@@H]2O[C@H](CO)[C@@H](O)[C@H](O[C@H]3O[C@H](CO)[C@@H](O)[C@H](O)[C@@H]3O)[C@H]2NC(C)=O)[C@@H]1O
EC numbers: 2.4.1

The same reaction in each source database:
- MetaCyc RXN-21931: GDP-alpha-D-mannose + alpha-D-Man-(1->3)-beta-D-GlcNAc-(1->4)-alpha-D-GlcNAc-PP-undecaprenol => GDP + beta-D-Man-(1->4)-alpha-D-Man-(1->3)-beta-D-GlcNAc-(1->4)-alpha-D-GlcNAc-PP-Und + H+
